Compound: Acetylgitaloxin
KEGG compound C16749
Also called: alpha-Acetylgitaloxin

Properties
- Formula: C44H66O16
- Exact mass: 850.4351
- Mol weight: 850.9852

Classification
- Glycosides > O-glycosides > Cardiac glycosides

Cross-references
- CAS: 7263-26-5
- PubChem: 96023273
- ChEBI: 53773
- NIKKAJI: J2.805.544G
